Relations of Homo sapiens C1QTNF3-AMACR in Comparative Toxicogenomics Database, through Pathway Commons

C1QTNF3-AMACR is affected by all-trans-retinoic acid [PMID 33167477]; doxorubicin [PMID 29803840]; niclosamide [PMID 36318118].